GOT1: pathway-derived functional interactions
Reactome functional interaction network. Organism: Homo sapiens.

- GOT1 is acted on by [expression control] FOS, NFIC, SP1.